Thiamine metabolism

Organism: multiple species (generic pathway)
Source: PANTHER Pathway P02780

Boversion of vitamin B1, thiamin, into its coenzyme merely requires the addition of pyrophosphate to the thiamine, at the expense of ATP, by a pyrophosphate transferase.
Website=KEGG - Kyoto Encyclopedia of Genes and Genomes http://www.genome.jp/kegg/
Reference: Biochemiscal Pathways - An Atlas of Biochemistry and Molecular Biology Edited by Gerhard Michal
Reference: Color Atlas of Biochemistry by Jan Koolman and Klaus-Heinrich Rohm
Reference: Human Metabolism by Ramsey Bronk

Steps (the source gives no order; links and order are inferred where one step's product is used by another):

Reaction 1: Known transition omitted
Inputs: 1-(5'-Phosphoribosyl)-5-aminoimidazole (AIR)
Outputs: 4-Amino-5-hydroxymethyl-2-methylpyrimidine
Next: step 12

Reaction 2: State transition
Inputs: 5-(2-Hydroxyethyl)-4-methylthiazole
Outputs: 4-Methyl 5-(2-phosphoethyl)-thiazole
Catalysed by: Hydroxyethyl thiazole kinase
Next: step 3

Reaction 3: State transition
Inputs: 4-Methyl 5-(2-phosphoethyl)-thiazole + 2-Methyl-4-amino 5-hydroxymethylpyrimidine diphosphate
Outputs: Thiamine phosphate
Catalysed by: Thiamine phosphate diphosphorylase
Next: step 4, step 7

Reaction 4: State transition
Inputs: Thiamine phosphate
Outputs: Thiamine
Next: step 16, step 17, step 5, step 14, step 18, step 6, step 11

Reaction 5: State transition
Inputs: Thiamine
Outputs: Thiamine diphosphate
Catalysed by: Thiamine diphosphate kinase
Next: step 10, step 8

Reaction 6: State transition
Inputs: Thiamine
Outputs: Thiamine phosphate
Catalysed by: Thiamine kinase
Where:
  Thiamine kinase: family of Homo sapiens TPK1; Saccharomyces cerevisiae S288C THI80; Schizosaccharomyces pombe 972h- tnr3
Next: step 4, step 7

Reaction 7: State transition
Inputs: Thiamine phosphate
Outputs: Thiamine diphosphate
Catalysed by: Thiamine phosphate kinase
Next: step 10, step 8

Reaction 8: State transition
Inputs: Thiamine diphosphate
Outputs: Thiamine triphosphate
Catalysed by: Thiamine triphosphatase | Thiamine diphosphate kinase
Where:
  Thiamine triphosphatase: family of Homo sapiens THTPA; Bos taurus THTPA; Mus musculus Thtpa; Pan troglodytes THTPA; Rattus norvegicus Thtpa
Next: step 9

Reaction 9: State transition
Inputs: Thiamine triphosphate
Outputs: Thiamine diphosphate
Next: step 10, step 8

Reaction 10: State transition
Inputs: Thiamine diphosphate
Outputs: Thiamine phosphate
Catalysed by: Nucleoside triphosphatase
Where:
  Nucleoside triphosphatase: family of Pyrobaculum aerophilum str. IM2 PAE2365
Next: step 4, step 7

Reaction 11: State transition
Inputs: Thiamine
Outputs: 4-Amino-5-hydroxymethyl-2-methylpyrimidine
Catalysed by: Thiaminase
Next: step 12

Reaction 12: State transition
Inputs: 4-Amino-5-hydroxymethyl-2-methylpyrimidine
Outputs: 4-Amino-2-methyl-5-phosphomethylpyrimidine
Catalysed by: Hydroxymethyl pyrimidine kinase
Next: step 13

Reaction 13: State transition
Inputs: 4-Amino-2-methyl-5-phosphomethylpyrimidine
Outputs: 2-Methyl-4-amino 5-hydroxymethylpyrimidine diphosphate
Catalysed by: Phosphomethyl pyrimidine kinase
Next: step 3

Reaction 14: State transition
Inputs: Thiamine
Outputs: Thiaminealdehyde
Catalysed by: Thiamine oxidase
Next: step 15

Reaction 15: State transition
Inputs: Thiaminealdehyde
Outputs: Thiamine acetic acid
Catalysed by: Thiamine oxidase

Reaction 16: State transition
Inputs: Thiamine
Outputs: 5-(2-Hydroxyethyl)-4-methylthiazole
Catalysed by: Thiaminase

Reaction 17: State transition
Inputs: Thiamine
Outputs: Heteropyrithiamine
Catalysed by: Thiamine pyridinylase

Reaction 18: State transition
Inputs: Thiamine
Outputs: 5-(2-Hydroxyethyl)-4-methylthiazole
Catalysed by: Thiamine pyridinylase

Reaction 19: Known transition omitted
Inputs: Pyruvate
Outputs: 5-(2-Hydroxyethyl)-4-methylthiazole

Reaction 20: Known transition omitted
Inputs: Glyceraldehyde-3P
Outputs: 5-(2-Hydroxyethyl)-4-methylthiazole

Genes (2): THTPA, TPK1